# LAC1, sphingosine N-acyltransferase LAC1 (Saccharomyces cerevisiae S288c)

Lipid-related gene in the LIPID MAPS Proteome Database (LMP007046). Gene ID 853861. UniProt P28496.

Synonyms: DGT1
EC Number: 2.3.1.24;
Catalytic Activity: Acyl-CoA + sphingosine = CoA + N- acylsphingosine.
Function: Component of the ceramide synthase complex required for C26-CoA-dependent ceramide synthesis. Redundant with LAG1. Facilitates ER-to-Golgi transport of GPI-anchored proteins. {ECO:0000269 PubMed:10198056, ECO:0000269 PubMed:11387200, ECO:0000269 PubMed:11694577, ECO:0000269 PubMed:15692566}.
Induction: Expression is controlled by PDR1 and PDR3 which bind its propmoter PDRE element, and by ROX1 and CBF1
Induction: Expression is controlled by PDR1 and PDR3 which bind its propmoter PDRE element, and by ROX1 and CBF1. {ECO:0000269 PubMed:15302821}.
Similarity: Belongs to the sphingosine N-acyltransferase family
Similarity: Belongs to the sphingosine N-acyltransferase family. {ECO:0000305}.
Similarity: Contains 1 TLC (TRAM/LAG1/CLN8) domain
Similarity: Contains 1 TLC (TRAM/LAG1/CLN8) domain. {ECO:0000255 PROSITE-ProRule:PRU00205}.
Subcellular Location: Endoplasmic reticulum membrane {ECO:0000269 PubMed:10198056, ECO:0000269 PubMed:14562095}; Multi- pass membrane protein {ECO:0000269 PubMed:10198056, ECO:0000269 PubMed:14562095}.
Subcellular Location: Endoplasmic reticulum membrane ; Multi- pass membrane protein {ECO:0000269 PubMed:10198056, ECO:0000269 PubMed:14562095}.
Subunit: Composed of the ceramide synthase complex composed of at least LAC1, LAG1 and LIP1.
KEGG pathways: Metabolic pathways; Sphingolipid metabolism
BioCyc pathways: sphingolipid biosynthesis; sphingolipid biosynthesis (yeast)
Reactome pathways: Metabolism; Metabolism of lipids and lipoproteins; Sphingolipid de novo biosynthesis; Sphingolipid metabolism
GO function: sphingosine N-acyltransferase activity (IDA)
GO process: ceramide biosynthetic process (IDA); replicative cell aging (IGI)
GO component: acyl-CoA ceramide synthase complex (IDA); endoplasmic reticulum (TAS); integral component of membrane (IEA)
Domains: Longevity assurance, LAG1/LAC1; TRAM/LAG1/CLN8 homology domain; TRAM1